MNXR129479: prostaglandin-F synthase

Reaction: NADH + prostaglandin D2 + H(+) = 11beta-prostaglandin F2 + NAD(+)
Mass and charge balanced.
Compounds:
- NADH (MNXM10; chebi:57945), C21H27N7O14P2, charge -2, SMILES NC(=O)C1=CN([C@@H]2O[C@H](COP(=O)([O-])OP(=O)([O-])OC[C@H]3O[C@@H](N4C=NC5=C4N=CN=C5N)[C@H](O)[C@@H]3O)[C@@H](O)[C@H]2O)C=CC1
- prostaglandin D2 (MNXM1105793; chebi:57406), C20H31O5, charge -1, SMILES CCCCC[C@H](O)/C=C/[C@H]1C(=O)C[C@H](O)[C@@H]1C/C=C\CCCC(=O)[O-]
- H(+) (MNXM1; mnx:PROTON), H, charge 1, SMILES [H+]
- 11beta-prostaglandin F2 (MNXM740328; chebi:85173), C20H33O5, charge -1, SMILES CCCCC[C@H](O)/C=C/[C@@H]1[C@@H](C/C=C\CCCC(=O)[O-])[C@@H](O)C[C@@H]1O
- NAD(+) (MNXM8; chebi:57540), C21H26N7O14P2, charge -1, SMILES NC(=O)C1=CC=C[N+]([C@@H]2O[C@H](COP(=O)([O-])OP(=O)([O-])OC[C@H]3O[C@@H](N4C=NC5=C4N=CN=C5N)[C@H](O)[C@@H]3O)[C@@H](O)[C@H]2O)=C1
EC numbers: 1.1.1.188 (prostaglandin-F synthase); 1.1.1.51 (3(or 17)beta-hydroxysteroid dehydrogenase)

The same reaction in each source database:
- SABIO-RK 10147: NADH + H+ + Prostaglandin D2 = NAD+ + 9alpha,11beta-Prostaglandin F2
